Organism: Homo sapiens
Source: miRTarBase
Content: experimentally tested microRNA to target interactions; genes are those of the organism named

Repressed targets with strong evidence (3):
- SPATA19 (spermatogenesis associated 19): Luciferase reporter assay, Other (site CTGGAAACTTCTTACTGAAGt); PMID 17726050
- MRPS30 (mitochondrial ribosomal protein S30): Luciferase reporter assay, Other (site tgGTCAATTTCTTGACTGAAAG); PMID 17726050
- NPFFR2 (neuropeptide FF receptor 2): Luciferase reporter assay, Other (site aTGAGAACATTTACTGAAAa); PMID 17726050

microRNA: mmu-miR-30e-3p
